A drug

[Properties]
Formula: C13H13N3O5S2
Exact mass: 355.0297
Mol weight: 355.39

[Efficacy]
Antibacterial, Folic acid biosynthesis inhibitor

[Targets]
dihydropteroate synthase

[Pathways of the targets]
Folate biosynthesis (ko00790)

[Class]
Antibacterial
DG01787  Sulfonamide antibacterial
DG01784  Short-acting sulfonamide

Name of this drug: Succinylsulfathiazole (INN)
KEGG drug D07060

[Classification]
Anatomical Therapeutic Chemical (ATC) classification > A ALIMENTARY TRACT AND METABOLISM > A07 ANTIDIARRHEALS, INTESTINAL ANTIINFLAMMATORY/ANTIINFECTIVE AGENTS > A07A INTESTINAL ANTIINFECTIVES > A07AB Sulfonamides > A07AB04 Succinylsulfathiazole
Drug groups > Antibacterial > DG01787  Sulfonamide antibacterial > DG01784  Short-acting sulfonamide > DG00088  Succinylsulfathiazole
Antimicrobials > Antibacterials > Folic acid biosynthesis inhibitor > Short-acting sulfonamide
Prodrugs [br08324.html]

[Comment]
Sulfonamide
Active form of prodrug: Sulfathiazole
Same as: C11745
ATC code: A07AB04
Chemical structure group: DG00088

[Cross-references]
CAS: 116-43-8
PubChem: 51091402
LigandBox: D07060
NIKKAJI: J5.280I
